Dimethylallyl diphosphate biosynthesis in Salmonella enteritidis PT4 (strain P125109)

Class: Isoprenoid biosynthesis

Sub-pathway: dimethylallyl diphosphate from (2E)-4-hydroxy-3-methylbutenyl diphosphate
Step 1 of 1: 4-hydroxy-3-methylbut-2-enyl diphosphate reductase, gene ispH (SEN0049), UniProt B5R1N9, EC 1.17.7.4
  isopentenyl diphosphate + 2 oxidized [2Fe-2S]-[ferredoxin] + H2O = (2E)-4-hydroxy-3-methylbut-2-enyl diphosphate + 2 reduced [2Fe-2S]-[ferredoxin] + 2 H(+) [RHEA:24488]
  dimethylallyl diphosphate + 2 oxidized [2Fe-2S]-[ferredoxin] + H2O = (2E)-4-hydroxy-3-methylbut-2-enyl diphosphate + 2 reduced [2Fe-2S]-[ferredoxin] + 2 H(+) [RHEA:24825]
  Cofactors: [4Fe-4S] cluster
  Function: Catalyzes the conversion of 1-hydroxy-2-methyl-2-(E)-butenyl 4-diphosphate (HMBPP) into a mixture of isopentenyl diphosphate (IPP) and dimethylallyl diphosphate (DMAPP). Acts in the terminal step of the DOXP/MEP pathway for isoprenoid precursor biosynthesis.
  Evidence for the pathway: by sequence model

Sub-pathway: dimethylallyl diphosphate from isopentenyl diphosphate
Step 1 of 1: Isopentenyl-diphosphate Delta-isomerase, gene idi (SEN2882), UniProt B5QXG6, EC 5.3.3.2
  isopentenyl diphosphate = dimethylallyl diphosphate [RHEA:23284]
  Cofactors: Mg(2+), Mn(2+)
  Location: Cytoplasm
  Evidence for the pathway: by sequence model
